Proposed model of the mechanism by which cilostazol increases cAMP accumulation and ATP release from type 2 diabetes erythrocytes
A selective phosphodiesterase 3 inhibitor rescues low Po2-induced ATP release from erythrocytes of humans with type 2 diabetes: implication for vascular control. Randy S. Sprague, et al. Am J Physiol Heart Circ Physiol. 2011 Dec;301(6):H2466-H2472. PMC3233804, F5

Proposed model of the mechanism by which cilostazol increases cAMP accumulation and ATP release from type 2 diabetes erythrocytes. Exposure of healthy human erythrocytes to reduced extracellular oxygen (O2) tension results in release of O2 from hemoglobin (desaturation) and activation of a signaling pathway for ATP release. This pathway requires an increase in cAMP that is regulated by PDE3 activity. The conduit for ATP release is pannexin 1 (). In erythrocytes of humans with type 2 diabetes, expression of Gi and ATP release in response to exposure to reduced O2 are decreased. Cilostazol, by inhibiting the degradation of cAMP in this pathway, enhances low O2-induced ATP release. AC, adenylyl cyclase; CFTR, cystic fibrosis transmembrane conductance regulator; (+)activation; (−)inhibition.
